Curated chemical-gene interactions, Comparative Toxicogenomics Database
Organism: organism not stated

Interactions in context:
- [the compound co-treated with OR8A1 co-treated with GNAO1 co-treated with P2RY1] results in increased phosphorylation of MAPK1 protein (PMID 17472961)
- [the compound co-treated with OR8A1 co-treated with GNAO1 co-treated with P2RY1] results in increased phosphorylation of MAPK3 protein (PMID 17472961)
- [the compound co-treated with OR8A1 co-treated with GNAO1 co-treated with P2RY2] results in increased phosphorylation of MAPK1 protein (PMID 17472961)
- [the compound co-treated with OR8A1 co-treated with GNAO1 co-treated with P2RY2] results in increased phosphorylation of MAPK3 protein (PMID 17472961)
- Pertussis Toxin inhibits the reaction [[the compound co-treated with OR8A1 co-treated with P2RY1] results in increased phosphorylation of MAPK1 protein] (PMID 17472961)
- Pertussis Toxin inhibits the reaction [[the compound co-treated with OR8A1 co-treated with P2RY2] results in increased phosphorylation of MAPK1 protein] (PMID 17472961)
- Pertussis Toxin inhibits the reaction [[the compound co-treated with OR8A1 co-treated with P2RY1] results in increased phosphorylation of MAPK3 protein] (PMID 17472961)
- Pertussis Toxin inhibits the reaction [[the compound co-treated with OR8A1 co-treated with P2RY2] results in increased phosphorylation of MAPK3 protein] (PMID 17472961)
- TYR protein results in increased oxidation of the compound (PMID 19944085)

Compound: acetophenone (MeSH C038699)
